Relations of Homo sapiens CCDC51 in Comparative Toxicogenomics Database, through Pathway Commons
This database curates links between chemicals and genes. Its gene-to-gene pairs are inferred by rule, often only because both genes are linked to the same chemical, so the cited papers may not show a direct effect.

CCDC51 has its expression controlled by PPARA [PMID 19710929].
CCDC51 is affected by (S)-colchicine [PMID 24211769]; 4,4'-sulfonyldiphenol [PMID 34186270]; CGP 52608 [PMID 28238834]; CH-223191 [PMID 28655636]; N(alpha)-methyl-L-tryptophan [PMID 31054353]; adenine [PMID 24211769]; aristolochic acid A [PMID 33212167]; benzo[a]pyrene [PMID 20106945, 21632981]; bisphenol A [PMID 31601247, 34186270]; cadmium atom [PMID 35301059]; cisplatin [PMID 24211769, 27392435, 27594783]; copper(II) sulfate [PMID 19549813]; coumestrol [PMID 19167446]; cyclosporin A [PMID 25562108]; ethyl methanesulfonate [PMID 24211769]; etoposide [PMID 24211769]; formaldehyde [PMID 20655997]; hydroxyurea [PMID 24211769]; methyl methanesulfonate [PMID 24211769]; mitomycin C [PMID 24211769]; paracetamol [PMID 22230336, 29067470, 33387578]; pirinixic acid [PMID 19710929]; valproic acid [PMID 23179753].
CCDC51 is in a complex with RORA.